Automatic matches of the figure's words to Homo sapiens gene names (unchecked): BAX, KEAP1, PLN, NIN

Caption: D5R mutation induces dilated cardiomyopathy that is related to oxidative stress. D5R deficiency causes an increase in NADPH oxidase activity (I), and prevents the translocation of Nrf2 into the nucleus (II), resulting in a failure of the transcription of a number of antioxidative genes via masculoaponeurotic fibrosarcoma (MAF) and antioxidant response elements (ARE). Antioxidant proteins include NAD(P)H quinone 1 dehydrogenase (NQO1) and heme oxygenase 1 (HO1). Oxidative stress accelerates the signaling of the ERK1/2 and JNK pathway, impairing the balance between apoptosis (BCL2 associated X, apoptosis regulator [BAX]) and anti-apoptosis (B aggressive lymphoma protein 2 (BAL2, PARP14 gene). Phospholamban (PLN) is also stimulated which inhibits cardiac muscle sarcoplasmic/endoplasmic reticulum Ca2+-ATPase (SERCA, encoded by ATP2A2), which in turn causes cardiac remodeling and finally, dilated cardiomyopathy. D5R deficiency also allows Kelch-like ECH Associated Protein 1 (Keap1) to target Nrf2 in the cytoplasm for ubiquitination and degradation in the proteasome.
Paper: Over-expression of a cardiac-specific human dopamine D5 receptor mutation in mice causes a dilated cardiomyopathy through ROS over-generation by NADPH oxidase activation and Nrf2 degradation. Xiaoliang Jiang, et al. Redox Biol. 2018 Oct;19:134-146. PMC6111036, Fig. 11
Pathway figure: D5R mutation induces dilated cardiomyopathy that is related to oxidative stress
